Possible Homo sapiens genes, matched automatically to the figure's text: SMAD4, CDX2, MUC2, MUC5AC

Caption: As indicated, BMP-SMAD pathway induces MUC2 gene expression through the CDX2 transcription factor whereas SMAD4 directly influences MUC5AC gene. Our data thereby unveil a complex signaling mechanism underlying mucin gene induction by Shigella.
Paper: Shigella dysenteriae Modulates BMP Pathway to Induce Mucin Gene Expression In Vivo and In Vitro . Ashidha Gopal, et al. PLoS One. 2014;9(11):e111408. PMC4218725, Figure 6
Pathway figure: Shigella dysenteriae Modulates BMP Pathway to Induce Mucin Gene Expression In Vivo and In Vitro
